MNXR160311: reaction in the MetaNetX namespace

Reaction: Palmitic acid (Hexadecanoic aicd) C16:0 + ATP + CoA = Palmitoyl-CoA + diphosphate + AMP
Not balanced or not checked.
Compounds:
- Palmitic acid (Hexadecanoic aicd) C16:0 (MNXM1093690; biggM:palmacd)
- ATP (MNXM3; chebi:30616), C10H12N5O13P3, charge -4, SMILES NC1=NC=NC2=C1N=CN2[C@@H]1O[C@H](COP(=O)([O-])OP(=O)([O-])OP(=O)([O-])[O-])[C@@H](O)[C@H]1O
- CoA (MNXM727276; chebi:57287), C21H32N7O16P3S, charge -4, SMILES CC(C)(COP(=O)([O-])OP(=O)([O-])OC[C@H]1O[C@@H](N2C=NC3=C2N=CN=C3N)[C@H](O)[C@@H]1OP(=O)([O-])[O-])[C@@H](O)C(=O)NCCC(=O)NCCS
- Palmitoyl-CoA (MNXM1093693; biggM:palmcoa)
- diphosphate (MNXM11; chebi:33019), HO7P2, charge -3, SMILES [H]OP(=O)([O-])OP(=O)([O-])[O-]
- AMP (MNXM728294; chebi:456215), C10H12N5O7P, charge -2, SMILES NC1=NC=NC2=C1N=CN2[C@@H]1O[C@H](COP(=O)([O-])[O-])[C@@H](O)[C@H]1O

The same reaction in each source database:
- BiGG PCA1: AMP C10H12N5O7P + Diphosphate + Palmitoyl-CoA = ATP C10H12N5O13P3 + Coenzyme A + 3 H+ + Palmitic acid (Hexadecanoic aicd)   C16:0
